Kinetic measurements of one enzymatic reaction
Bacillus subtilis: oxalate decarboxylase (EC 4.1.1.2), oxdC (O34714). Source: A closed conformation of Bacillus subtilis oxalate decarboxylase OxdC provides evidence for the true identity of the active site (PMID 14871895).
  forward direction; rate law Michaelis-Menten; recombinant; pH 4, 26 °C; Vmax 0.00035 mol s^-1 g^-1, concentration(Oxalate) 0 to 0.15 M, kcat/Km(Oxalate) 952 M^-1 s^-1, Km(Oxalate) 0.0164 M
  forward direction
Bacillus subtilis: oxalate decarboxylase (EC 4.1.1.2), oxdC (O34714). Source: Real-time monitoring of the oxalate decarboxylase reaction and probing hydron exchange in the product, formate, using fourier transform infrared spectroscopy (PMID 16939218).
  forward direction; rate law Michaelis-Menten; recombinant; pH 4, 26 °C; concentration(Oxalate) 0.001 to 0.15 M, concentration(unknown compound) 0.01 to 0.02 mg/ml, Km(Oxalate) 0.0032 ± 0.0005 M, Vmax 0.002233 ± 0.0001 mol s^-1 g^-1
  forward direction; rate law Michaelis-Menten; recombinant; pH 4, 25 °C; concentration(Oxalate) 0 to 0.025 M, kcat/Km(Oxalate) 1.05e+05 ± 6000 M^-1 s^-1, Vmax 0.002 ± 3.333e-05 mol s^-1 g^-1, Km(Oxalate) 0.00085 ± 5e-05 M
  forward direction; rate law Michaelis-Menten; recombinant; pH 4, 25 °C; Vmax 0.0002833 ± 1e-05 mol s^-1 g^-1, kcat/Km(Oxalate) 5.7e+04 ± 1.3e+04 M^-1 s^-1, concentration(Oxalate) 0 to 0.025 M, Km(Oxalate) 0.00022 ± 5e-05 M
Bacillus subtilis: oxalate decarboxylase (EC 4.1.1.2), oxdC (O34714). Source: Investigating the roles of putative active site residues in the oxalate decarboxylase from Bacillus subtilis (PMID 17459326).
  forward direction; cofactor Mn2+; recombinant; pH 4.2, 23 °C; Km(Oxalate) 0.005 ± 0.001 M, kcat 57 ± 2 s^-1, kcat/Km(Oxalate) 1.1e+04 M^-1 s^-1, concentration(unknown compound) 0.05 mg/ml, concentration(Oxalate) 0.0002 to 0.08 M
  forward direction; cofactor Mn2+
Bacillus subtilis: oxalate decarboxylase (EC 4.1.1.2), oxdC (O34714). Source: The identity of the active site of oxalate decarboxylase and the importance of the stability of active-site lid conformations (PMID 17680775).
  forward direction
  forward direction; rate law Michaelis-Menten; recombinant; pH 4, 26 °C; kcat/Km(Oxalate) 1.067e+04 ± 960 M^-1 s^-1, concentration(Oxalate) 0.001 to 0.15 M, Vmax 0.001582 ± 3.833e-05 mol s^-1 g^-1, Km(Oxalate) 0.0066 ± 0.0006 M, concentration(unknown compound) 0 to 1.5 mg/ml
Bacillus subtilis: oxalate decarboxylase (EC 4.1.1.2), oxdC (O34714). Source: Metal dependence of oxalate decarboxylase activity (PMID 19473032).
  forward direction; cofactor Mn2+; recombinant; pH 4.2, 21 °C; concentration(unknown compound) 1e-06 to 4e-06 M, Km(Oxalate) 0.0084 ± 0.0007 M, kcat/Km(Oxalate) 6309 M^-1 s^-1, concentration(Oxalate) 0.001 to 0.05 M, kcat 53 ± 1.5 s^-1
  forward direction; cofactor Mn2+

Reaction: Oxalate <-> CO2 + Formate (SABIO-RK)